MNXR182802: TrnRxn_cpd30637

Reaction: 18-crown-6 (MNXM33751) [side 1] = 18-crown-6 (MNXM33751) [side 2]
Mass and charge balanced. Transport between compartments.
Compounds:
- 18-crown-6 (MNXM33751; chebi:32397), C12H24O6, charge 0, SMILES C1COCCOCCOCCOCCOCCO1

The same reaction in each source database:
- ModelSEED rxn39198 (TrnRxn_cpd30637): 18-Crown-6 [inside] = 18-Crown-6 [outside]
